Text mining of the figure suggests these Homo sapiens genes: PINK1, PRKN, CALCOCO2, OPTN, TTN

Caption: Ser65-phosphorylation of ubiquitin in mitophagy signaling. (A) Under normal growth conditions, the TIM/TOM complex continually imports PINK1 into mitochondria (step 1). Upon entry, PINK1 undergoes proteolytic processing by the protease PARL (step 2) and is exported and degraded by the N-end rule pathway (step 3). USP30 controls the basal levels of mitochondrial ubiquitination. (B) Loss of mitochondrial membrane potential inhibits PINK1 import and proteolytic cleavage (step 4), leading to insertion of its transmembrane domain into the outer mitochondrial membrane (OMM) (step 5). PINK1 phosphorylates ubiquitin on mitochondrial proteins such as mitofusins (step 6). (C) Ser65-phosphoUb recruits Parkin to damaged mitochondria (step 7), and Ser65-phosphoUb binding releases the Parkin Ubl domain and enables its phosphorylation by PINK1 (step 8). (D) Ser65-phosphoUb binding and phosphorylation activate Parkin which subsequently ubiquitinates OMM proteins, and the newly incorporated ubiquitins are further phosphorylated by PINK1 (step 9). Parkin-mediated ubiquitination of USP30 facilitates its proteasomal degradation (step 10). (E) Mitophagy receptors NDP52 and OPTN bind to ubiquitinated mitochondrial proteins via their UBDs (step 11). (F) NDP52 and OPTN recruit the autophagy machinery to mitochondria (step 12). The phagophore engulfs mitochondria and fuses with the lysosome to degrade and recycle its contents.
Paper: Ubiquitin modifications. Kirby N Swatek, et al. Cell Res. 2016 Apr;26(4):399-422. PMC4822133, Figure 6
Pathway figure: Ser65-phosphorylation of ubiquitin in mitophagy signaling
